Organism: Sesamum indicum (Oriental sesame) (Sesamum orientale)

Member: Omega-3 fatty acid desaturase, chloroplastic, gene FAD7, UniProt P48620, EC 1.14.19.-
  Location: Plastid, chloroplast membrane; Peripheral membrane protein
  Function: Chloroplast omega-3 fatty acid desaturase introduces the third double bond in the biosynthesis of 16:3 and 18:3 fatty acids, important constituents of plant membranes. It is thought to use ferredoxin as an electron donor and to act on fatty acids esterified to galactolipids, sulfolipids and phosphatidylglycerol.

Pathway: polyunsaturated fatty acid biosynthesis (lipid metabolism) in Sesamum indicum (Oriental sesame) (Sesamum orientale).
